RHEA:18837: 10-hydroxytaxane O-acetyltransferase

Enzyme classification: EC 2.3.1.163, 10-hydroxytaxane O-acetyltransferase
Equation: 10-deacetyltaxuyunnanin C + acetyl-CoA = taxuyunnanin C + CoA
Left side:
- 10-deacetyltaxuyunnanin C [10-desacetyltaxuyunnanin C]: CHEBI:11302; formula C26H38O7, charge 0; SMILES C=C1[C@@H](OC(C)=O)CC[C@@]2(C)C[C@H](O)C3=C(C)C[C@H](OC(C)=O)[C@@H]([C@@H](OC(C)=O)[C@H]12)C3(C)C
- acetyl-CoA [acetyl-CoA(4−)]: CHEBI:57288; formula C23H34N7O17P3S, charge -4; SMILES CC(=O)SCCNC(=O)CCNC(=O)[C@H](O)C(C)(C)COP(=O)([O-])OP(=O)([O-])OC[C@H]1O[C@@H](n2cnc3c(N)ncnc32)[C@H](O)[C@@H]1OP(=O)([O-])[O-]
Right side:
- taxuyunnanin C: CHEBI:15208; formula C28H40O8, charge 0; SMILES C=C1[C@@H](OC(C)=O)CC[C@@]2(C)C[C@H](OC(C)=O)C3=C(C)C[C@H](OC(C)=O)[C@@H]([C@@H](OC(C)=O)[C@H]12)C3(C)C
- CoA [coenzyme A(4−)]: CHEBI:57287; formula C21H32N7O16P3S, charge -4; SMILES CC(C)(COP(=O)([O-])OP(=O)([O-])OC[C@H]1O[C@@H](n2cnc3c(N)ncnc32)[C@H](O)[C@@H]1OP(=O)([O-])[O-])[C@@H](O)C(=O)NCCC(=O)NCCS
Reaction SMILES (left to right): [H][C@]12[C@@H](OC(C)=O)CC(C)=C([C@@H](O)C[C@]3(C)CC[C@H](OC(C)=O)C(=C)[C@@]3([H])[C@@H]1OC(C)=O)C2(C)C.CC(=O)SCCNC(=O)CCNC(=O)[C@H](O)C(C)(C)COP(=O)([O-])OP(=O)([O-])OC[C@H]1O[C@@H](N2C=NC3=C2N=CN=C3N)[C@H](O)[C@@H]1OP(=O)([O-])[O-]>>[H][C@]12[C@@H](OC(C)=O)CC(C)=C([C@@H](OC(C)=O)C[C@]3(C)CC[C@H](OC(C)=O)C(=C)[C@@]3([H])[C@@H]1OC(C)=O)C2(C)C.CC(C)(COP(=O)([O-])OP(=O)([O-])OC[C@H]1O[C@@H](N2C=NC3=C2N=CN=C3N)[C@H](O)[C@@H]1OP(=O)([O-])[O-])[C@@H](O)C(=O)NCCC(=O)NCCS
Status: approved, chemically balanced.
Gene Ontology function: GO:0050639 10-hydroxytaxane O-acetyltransferase activity
Cross-references: MetaCyc 2.3.1.163-RXN; KEGG R07252

Literature: PMID:10192963
